Pathway: 2-deoxy-D-ribose 1-phosphate degradation
Organism: Yersinia pseudotuberculosis serotype O:1b (strain IP 31758)

Class: Carbohydrate degradation

Sub-pathway: D-glyceraldehyde 3-phosphate and acetaldehyde from 2-deoxy-alpha-D-ribose 1-phosphate
Step 1 of 2: Phosphopentomutase, gene deoB (YpsIP31758_3496), UniProt A7FMH3, EC 5.4.2.7
  2-deoxy-alpha-D-ribose 1-phosphate = 2-deoxy-D-ribose 5-phosphate [RHEA:27658]
  alpha-D-ribose 1-phosphate = D-ribose 5-phosphate [RHEA:18793]
  Cofactors: Mn(2+)
  Location: Cytoplasm
  Evidence for the pathway: by sequence model
Step 2 of 2: Deoxyribose-phosphate aldolase, gene deoC (YpsIP31758_2652), UniProt A7FK39, EC 4.1.2.4
  2-deoxy-D-ribose 5-phosphate = D-glyceraldehyde 3-phosphate + acetaldehyde [RHEA:12821]
  Location: Cytoplasm
  Function: Catalyzes a reversible aldol reaction between acetaldehyde and D-glyceraldehyde 3-phosphate to generate 2-deoxy-D-ribose 5-phosphate.
  Evidence for the pathway: by sequence model
